PaP450-5, Cytochrome P450 (MITE MITE0000389; uniprot L0MYS8, genpept BAM71037.1)

Organism: Diaporthe amygdali (Fusicoccum amygdali)
Cofactors: Heme, Fe
Dideacetyl fusicoccin A C-19 hydroxylase

Reaction 1: hydroxylation. hydroxylation of fusicoccin J in the fusicoccin A biosynthetic pathway
  C=CC(C)(C)OC[C@H]1O[C@H](O[C@H]2C3=C(C(C)C)C[C@@H](O)[C@@]3(C)C=C3[C@H](COC)CC[C@@H]3[C@H](C)[C@@H]2O)[C@H](O)[C@@H](O)[C@@H]1O => C=CC(C)(C)OC[C@H]1O[C@H](O[C@H]2C3=C([C@@H](C)CO)C[C@@H](O)[C@@]3(C)C=C3[C@H](COC)CC[C@@H]3[C@H](C)[C@@H]2O)[C@H](O)[C@@H](O)[C@@H]1O (Conversion of fusicoccin J to dideacetyl fusicoccin A by C-19 hydroxylation) [intermediate]
  reaction SMARTS: [#6:1]-[#6:2](-[#6:4]1-[#6:34]-[#6@@:33](/[#8:35])-[#6@:31]2(\[#6:32])-[#6:5]=1-[#6@:6](/[#8:7]/[#6@@:8]1-[#6@:17](/[#8:18])-[#6@@:15](\[#8:16])-[#6@:13](/[#8:14])-[#6@@:10](\[#6:11]-[#8:12]-[#6:37](-[#6:40])(-[#6:39])-[#6:38]=[#6:41])-[#8:9]-1)-[#6@@:19](\[#8:20])-[#6@:21](-[#6@@:23]1-[#6:29](=[#6:30]-2)-[#6@:26](\[#6:27]-[#8:28]-[#6:36])-[#6:25]-[#6:24]\1)\[#6:22])-[#6:3]>>[#6:3]-[#6@:2](-[#6:4]1-[#6:34]-[#6@@:33](/[#8:35])-[#6@:31]2(\[#6:32])-[#6:5]=1-[#6@:6](/[#8:7]/[#6@@:8]1-[#6@:17](/[#8:18])-[#6@@:15](\[#8:16])-[#6@:13](/[#8:14])-[#6@@:10](\[#6:11]-[#8:12]-[#6:37](-[#6:40])(-[#6:39])-[#6:38]=[#6:41])-[#8:9]-1)-[#6@@:19](\[#8:20])-[#6@:21](-[#6@@:23]1-[#6:29](=[#6:30]-2)-[#6@:26](\[#6:27]-[#8:28]-[#6:36])-[#6:25]-[#6:24]\1)\[#6:22])/[#6:1]-[#8]
  evidence: Heterologous expression, Knock-out studies; doi:10.1371/journal.pone.0042090

References: doi:10.1371/journal.pone.0042090